Ppp1ca (protein phosphatase 1 catalytic subunit alpha)
Rattus norvegicus, PhosphoSitePlus regulatory sites

Protein type: EC 3.1.3.16; Nucleolus; PHOSPHATASE; Protein phosphatase, Ser/Thr (non-receptor)
UniProt: P62138

Modified sites with a known effect (1):
- T320 phosphorylation: NPGGRPItPPRNSAK | function: enzymatic activity, inhibited | note: LTD (long-term depression) induction | PMID 24189275
